OptFlux repository model AraGEM: Glycosaminoglycan degradation
Organism: Arabidopsis thaliana
4 reactions and 5 genes.

1. BGAL2 (beta-galactosidase 2); beta-galactosidase (R07807_c), EC 3.2.1.23
   G13032 + H2O_c -> G06780 + D-Galactose  (cytosol)
   Genes: BGAL2 or AT3G54440

2. ATHEX3/HEXO2 (BETA-HEXOSAMINIDASE 2); beta-N-acetylhexosaminidase/ hexosaminidase/ hydrolase, hydrolyzing O-glycosyl compounds (R07810_c), EC 3.2.1.52
   G06780 + H2O_c -> G08421 + N-Acetyl-D-galactosamine  (cytosol)
   Genes: HEXO2 or HEXO1

3. ATHEX3/HEXO2 (BETA-HEXOSAMINIDASE 2); beta-N-acetylhexosaminidase/ hexosaminidase/ hydrolase, hydrolyzing O-glycosyl compounds (R07809_c), EC 3.2.1.52
   G13033 + H2O_c -> G08421 + N-Acetyl-D-galactosamine  (cytosol)
   Genes: HEXO2 or HEXO1

4. alpha-N-acetylglucosaminidase family / NAGLU family (R07816_c), EC 3.2.1.50
   G13038 + H2O_c -> G13039 + N-Acetyl-D-glucosamine  (cytosol)
   Genes: CYL1